Caption: Thioredoxin and glutathione peroxidase (GPx) antioxidant enzyme systems and inhibitors. GSH = glutathione; GSSG = glutathione disulfide; GR = glutathione disulfide reductase; GPx = glutathione peroxidase; Trx-(SH)2 = reduced thioredoxin; Trx-S2 = oxidized thioredoxin; TrxR = thioredoxin reductase; Prx = peroxiredoxin; G-6-P = glucose-6-phosphate; 6-P-G = 6-phosphoglucono-δ-lactone. Inhibitors of the pathway are: Auranofin [].
Paper: Auranofin and Pharmacologic Ascorbate as Radiomodulators in the Treatment of Pancreatic Cancer. Garett J. Steers, et al. Antioxidants (Basel). 2022 May;11(5):971. PMC9137675, F2
Pathway figure: Auranofin and Pharmacologic Ascorbate as Radiomodulators in the Treatment of Pancreatic Cancer
